Pertussis Toxin
Rattus, Comparative Toxicogenomics Database, MeSH D037342

Interactions in context:
- Pertussis Toxin inhibits the reaction [cicaprost results in decreased activity of [CCNE1 protein binds to CDK2 protein]] (PMID 12869629)
